MNXR122582: cytidylyl-2-hydroxyethylphosphonate methyltransferase

Reaction: S-adenosyl-L-homocysteine + 5'-deoxyadenosine + L-methionine + cytidine 5'-({hydroxy[(S)-2-hydroxypropyl]phosphonoyl}phosphate) + Acceptor = 2 S-adenosyl-L-methionine + a reduced two electron carrier + cytidine 5'-{[hydroxy(2-hydroxyethyl)phosphonoyl]phosphate}
Not balanced or not checked.
Compounds:
- S-adenosyl-L-homocysteine (MNXM1102167; chebi:57856), C14H20N6O5S, charge 0, SMILES NC1=NC=NC2=C1N=CN2[C@@H]1O[C@H](CSCC[C@H]([NH3+])C(=O)[O-])[C@@H](O)[C@H]1O
- 5'-deoxyadenosine (MNXM1103313; chebi:17319), C10H13N5O3, charge 0, SMILES C[C@H]1O[C@@H](N2C=NC3=C2N=CN=C3N)[C@H](O)[C@@H]1O
- L-methionine (MNXM738804; chebi:57844), C5H11NO2S, charge 0, SMILES CSCC[C@H]([NH3+])C(=O)[O-]
- cytidine 5'-({hydroxy[(S)-2-hydroxypropyl]phosphonoyl}phosphate) (MNXM746898; chebi:142877), C12H19N3O11P2, charge -2, SMILES C[C@H](O)CP(=O)([O-])OP(=O)([O-])OC[C@H]1O[C@@H](N2C=CC(N)=NC2=O)[C@H](O)[C@@H]1O
- Acceptor (MNXM8975; keggC:C00028)
- S-adenosyl-L-methionine (MNXM1363767; chebi:59789), C15H23N6O5S, charge 1, SMILES C[S+](CC[C@H]([NH3+])C(=O)[O-])C[C@H]1O[C@@H](N2C=NC3=C2N=CN=C3N)[C@H](O)[C@@H]1O
- a reduced two electron carrier (MNXM36; metacycM:Donor-H2), H4*, charge 0, SMILES [H][*]([H])([H])[H]
- cytidine 5'-{[hydroxy(2-hydroxyethyl)phosphonoyl]phosphate} (MNXM746897; chebi:142876), C11H17N3O11P2, charge -2, SMILES NC1=NC(=O)N([C@@H]2O[C@H](COP(=O)([O-])OP(=O)([O-])CCO)[C@@H](O)[C@H]2O)C=C1
EC numbers: 2.1.1.308 (cytidylyl-2-hydroxyethylphosphonate methyltransferase)

The same reaction in each source database:
- MetaCyc RXN-9010: 2 S-adenosyl-L-methionine + cytidine 5'-{[hydroxy(2-hydroxyethyl)phosphonoyl]phosphate} + a reduced two electron carrier => cytidine 5'-{[hydroxy(2-hydroxypropyl)phosphonoyl]phosphate} + S-adenosyl-L-homocysteine + 5'-deoxyadenosine + L-methionine + an oxidized electron carrier + 2 H+
- ModelSEED rxn44579: 2 S-Adenosyl-L-methionine + Donor-H2 + 2-hydroxyethylphosphonate-CMP = S-Adenosyl-homocysteine + L-Methionine + 2 H+ + 5'-Deoxyadenosine + Acceptor + 2-hydroxyprophylphosphonate-CMP
